COG3 (SGD:S000000959)
GO-CAM causal activity model. Organism: Saccharomyces cerevisiae S288C.

Annotated activities:
- COG3 has cargo adaptor activity [PMID 15229219]
- COG3 acts in pexophagy [PMID 20065092]
- COG3 acts in cytoplasm to vacuole targeting by the Cvt pathway [PMID 20065092]
- COG3 acts in intra-Golgi vesicle-mediated transport [PMID 11703943]
- COG3 acts in macroautophagy [PMID 20065092]
- COG3 acts in endoplasmic reticulum to Golgi vesicle-mediated transport [PMID 10512869]
- COG3 acts in retrograde transport, vesicle recycling within Golgi [PMID 11703943]
Other statements:
- COG3 (part of COG complex) [PMID 11703943]